MNXR179379: MYO-INOSITOL-OXYGENASE-RXN

Reaction: D-glucuronate = myo-inositol + O2
Not balanced or not checked.

The same reaction in each source database:
- ModelSEED rxn30735 (MYO-INOSITOL-OXYGENASE-RXN; reac_505): O2 + L-Inositol = Glucuronate
